Anti-SMN protein complex

Organism: Homo sapiens

Subunits
Probable ATP-dependent RNA helicase DDX20 (DDX20, UniProt Q9UHI6), EC 3.6.4.13. The SMN complex plays an essential role in spliceosomal snRNP assembly in the cytoplasm and is required for pre-mRNA splicing in the nucleus. It may also play a role in the metabolism of snoRNPs.
Gem-associated protein 4 (GEMIN4, UniProt P57678). The SMN complex plays a catalyst role in the assembly of small nuclear ribonucleoproteins (snRNPs), the building blocks of the spliceosome. Thereby, plays an important role in the splicing of cellular pre-mRNAs. Most spliceosomal snRNPs contain a common set of Sm proteins SNRPB, SNRPD1, SNRPD2, SNRPD3, SNRPE, SNRPF and SNRPG that assemble in a heptameric protein ring on the Sm site of the small nuclear RNA to form the core snRNP. In the cytosol, the Sm proteins SNRPD1, SNRPD2, SNRPE, SNRPF and SNRPG are trapped in an inactive 6S pICln-Sm complex by the chaperone CLNS1A that controls the assembly of the core snRNP. Dissociation by the SMN complex of CLNS1A from the trapped Sm proteins and their transfer to an SMN-Sm complex triggers the assembly of core snRNPs and their transport to the nucleus.
Gem-associated protein 2 (GEMIN2, UniProt O14893). The SMN complex plays a catalyst role in the assembly of small nuclear ribonucleoproteins (snRNPs), the building blocks of the spliceosome. Thereby, plays an important role in the splicing of cellular pre-mRNAs. Most spliceosomal snRNPs contain a common set of Sm proteins SNRPB, SNRPD1, SNRPD2, SNRPD3, SNRPE, SNRPF and SNRPG that assemble in a heptameric protein ring on the Sm site of the small nuclear RNA to form the core snRNP. In the cytosol, the Sm proteins SNRPD1, SNRPD2, SNRPE, SNRPF and SNRPG are trapped in an inactive 6S pICln-Sm complex by the chaperone CLNS1A that controls the assembly of the core snRNP. Dissociation by the SMN complex of CLNS1A from the trapped Sm proteins and their transfer to an SMN-Sm complex triggers the assembly of core snRNPs and their transport to the nucleus.
Survival motor neuron protein (SMN1, UniProt Q16637). The SMN complex plays a catalyst role in the assembly of small nuclear ribonucleoproteins (snRNPs), the building blocks of the spliceosome. Thereby, plays an important role in the splicing of cellular pre-mRNAs. Most spliceosomal snRNPs contain a common set of Sm proteins SNRPB, SNRPD1, SNRPD2, SNRPD3, SNRPE, SNRPF and SNRPG that assemble in a heptameric protein ring on the Sm site of the small nuclear RNA to form the core snRNP. In the cytosol, the Sm proteins SNRPD1, SNRPD2, SNRPE, SNRPF and SNRPG are trapped in an inactive 6S pICln-Sm complex by the chaperone CLNS1A that controls the assembly of the core snRNP. Dissociation by the SMN complex of CLNS1A from the trapped Sm proteins and their transfer to an SMN-Sm complex triggers the assembly of core snRNPs and their transport to the nucleus. Ensures the correct splicing of U12 intron-containing genes that may be important for normal motor and proprioceptive neurons development. May also play a role in the metabolism of small nucleolar ribonucleoprotein (snoRNPs).
Small nuclear ribonucleoprotein-associated proteins B and B' (SNRPB, UniProt P14678). Core component of the spliceosomal U1, U2, U4 and U5 small nuclear ribonucleoproteins (snRNPs), the building blocks of the spliceosome. Thereby, plays an important role in the splicing of cellular pre-mRNAs. Most spliceosomal snRNPs contain a common set of Sm proteins SNRPB, SNRPD1, SNRPD2, SNRPD3, SNRPE, SNRPF and SNRPG that assemble in an heptameric protein ring on the Sm site of the small nuclear RNA to form the core snRNP. As part of the U7 snRNP it is involved in histone 3'-end processing.